PBX1: innate immunity interactions
Curated in InnateDB. Organism: Homo sapiens.

- CDH1 interacts with PBX1 (physical association; CDH1 dna). chromatin immunoprecipitation assay, epithelial cell, breast adenocarcinoma cell line, PMID 21746878
- CDKN2B interacts with PBX1 (physical association; CDKN2B dna). chromatin immunoprecipitation assay, epithelial cell, breast adenocarcinoma cell line, PMID 21746878
- CFTR interacts with PBX1 (physical association). electrophoretic mobility supershift assay, epithelial cell, colorectal adenocarcinoma cell line, PMID 19782160; chromatin immunoprecipitation assays, epithelial cell of pancreas, pancreatic adenocarcinoma cell line, PMID 19782160
- CYBB interacts with PBX1 (physical association; CYBB dna). electrophoretic mobility supershift assay, monocyte, histiocytic lymphoma cell, PMID 10766757
- Complex of 3 interactors (physical association). anti bait coimmunoprecipitation, monocyte, histiocytic lymphoma cell, PMID 14512427
- MEIS1 interacts with PBX1 (physical association). affinity chromatography technology, PMID 20237320; anti bait coimmunoprecipitation, testicular cancer cell line, PMID 19799567
- MYH10 interacts with PBX1 (physical association). affinity chromatography technology, PMID 12724421; anti bait coimmunoprecipitation, epithelial cell, embryonic kidney cell line, PMID 12724421
- PBX1 interacts with ABCA1 (physical association; ABCA1 dna). chromatin immunoprecipitation assay, epithelial cell, ovary adenocarcinoma cell line, PMID 27590741
- PBX1 interacts with ABCA3 (physical association; ABCA3 dna). chromatin immunoprecipitation assay, epithelial cell, ovary adenocarcinoma cell line, PMID 27590741
- PBX1 interacts with ABCA7 (physical association; ABCA7 dna). chromatin immunoprecipitation assay, epithelial cell, ovary adenocarcinoma cell line, PMID 27590741
- PBX1 interacts with BCL6 (physical association; BCL6 dna). chromatin immunoprecipitation assay, epithelial cell, ovary adenocarcinoma cell line, PMID 27590741
- PBX1 interacts with JAK2 (physical association; JAK2 dna). chromatin immunoprecipitation assay, epithelial cell, ovary adenocarcinoma cell line, PMID 27590741
- PBX1 interacts with MEIS1 (physical association; MEIS1 dna). chromatin immunoprecipitation assay, epithelial cell, ovary adenocarcinoma cell line, PMID 27590741
- PBX1 interacts with MEOX1 (physical association; MEOX1 dna). chromatin immunoprecipitation assay, epithelial cell, ovary adenocarcinoma cell line, PMID 27590741
- PBX1 interacts with MTOR (physical association; MTOR dna). chromatin immunoprecipitation assay, epithelial cell, ovary adenocarcinoma cell line, PMID 27590741
- PBX1 interacts with Meis1 (physical association). anti tag coimmunoprecipitation, fibroblast, embryonic fibroblast cell line, PMID 21900201
- PBX1 interacts with Myh10 (physical association). two hybrid, PMID 12724421
- PBX1 interacts with POU2F1 (physical association). pull down, PMID 15138251
- PBX1 interacts with SOX5 (physical association; SOX5 dna). chromatin immunoprecipitation assay, epithelial cell, ovary adenocarcinoma cell line, PMID 27590741
- PBX1 interacts with STAT3 (physical association). chromatin immunoprecipitation assay, epithelial cell, ovary adenocarcinoma cell line, PMID 27590741
- PBX1 interacts with null (physical association). anti tag coimmunoprecipitation, PMID 7729685
- PBX1 physically interacts with Crebbp (physical interaction). anti tag coimmunoprecipitation, PMID 11585930
- PBX1 physically interacts with HOXA9 (physical interaction). pull down, PMID 10082572; unspecified method, PMID 12520008
- PKNOX1 interacts with PBX1 (physical association). anti tag coimmunoprecipitation, fibroblast, embryonic fibroblast cell line, PMID 21900201
- PLAU interacts with PBX1 (physical association; PLAU dna). electrophoretic mobility supershift assay, epithelial cell, cervical cancer cell line, PMID 9482740